A drug

[Properties]
- Formula: C18H26ClN3. 2HCl
- Exact mass: 391.1349
- Mol weight: 392.79

[Efficacy]
- Antimalarial, Amebicide

This drug is Chloroquine hydrochloride (USP).
KEGG drug D03469
Also called: Aralen hydrochloride (TN)

[Classification]
- Anatomical Therapeutic Chemical (ATC) classification > P ANTIPARASITIC PRODUCTS, INSECTICIDES AND REPELLENTS > P01 ANTIPROTOZOALS > P01B ANTIMALARIALS > P01BA Aminoquinolines > P01BA01 Chloroquine
- Antimicrobials > Antiparasitics > Antmalarials > Aminoquinoline

[Comment]
- Aminoquinoline derivative
- ATC code: P01BA01
- Chemical structure group: DG01014
- Product (DG01014): D02125<US>

[Cross-references]
- CAS: 3545-67-3
- PubChem: 17397607
- LigandBox: D03469
- J-GLOBAL: J383.162K
